EC 3.1.1.115: D-apionolactonase

Class: Hydrolases (EC 3.-.-.-) > Acting on ester bonds (EC 3.1.-.-) > Carboxylic ester hydrolases (EC 3.1.1.-)
Reaction catalysed:
- D-apionolactone + H2O = D-apionate + H(+)
Rhea reactions: D-apionolactone + H2O = D-apionate + H(+) (RHEA:57064)
Comments:
- The enzyme, characterized from several bacterial species, is involved in a catabolic pathway for D-apiose.
Pathways recorded on its proteins:
- Carbohydrate metabolism (1)

Swiss-Prot proteins (1 in 1 organisms):
- Brucella anthropi (strain ATCC 49188 / DSM 6882 / CCUG 24695 / JCM 21032 / LMG 3331 / NBRC 15819 / NCTC 12168 / Alc 37) (Ochrobactrum anthropi): apnL (A6X3G3)
